MNXR205864: reaction in the MetaNetX namespace

Reaction: Isosorbide 5-Mononitrate (MNXM1372798) [side 1] = Isosorbide 5-Mononitrate (MNXM1372798) [side 2]
Mass and charge balanced. Transport between compartments.

The same reaction in each source database:
- VMH ISOSORBIDE_5MNte: Isosorbide 5-Mononitrate [cytosol] => Isosorbide 5-Mononitrate [extracellular]
- VMH ISOSORBIDE_5MNtepp: Isosorbide 5-Mononitrate [cytosol] => Isosorbide 5-Mononitrate [periplasm]
- VMH ISOSORBIDE_5MNtex: Isosorbide 5-Mononitrate [extracellular] => Isosorbide 5-Mononitrate [periplasm]
